# Glycerol-3-phosphate dehydrogenase [NAD+], cytoplasmic (gene GPD1, UniProt Q5EA88, BMDBP00931) (part 8 of 47)

Organism: Bos taurus

## Pathways
Cardiolipin Biosynthesis CL(18:1(11Z)/18:1(9Z)/20:4(5Z,8Z,11Z,14Z)/18:0) (SMP0078832); Cardiolipin Biosynthesis CL(18:1(11Z)/18:1(9Z)/20:4(5Z,8Z,11Z,14Z)/18:1(11Z)) (SMP0078833); Cardiolipin Biosynthesis CL(18:1(11Z)/18:1(9Z)/20:4(5Z,8Z,11Z,14Z)/18:1(9Z)) (SMP0078834); Cardiolipin Biosynthesis CL(18:1(11Z)/18:1(9Z)/20:4(5Z,8Z,11Z,14Z)/18:2(9Z,12Z)) (SMP0078835); Cardiolipin Biosynthesis CL(18:1(11Z)/18:1(9Z)/20:4(5Z,8Z,11Z,14Z)/20:4(5Z,8Z,11Z,14Z)) (SMP0078836); Cardiolipin Biosynthesis CL(18:1(11Z)/18:1(9Z)/20:4(5Z,8Z,11Z,14Z)/22:5(4Z,7Z,10Z,13Z,16Z)) (SMP0078837); Cardiolipin Biosynthesis CL(18:1(11Z)/18:1(9Z)/20:4(5Z,8Z,11Z,14Z)/22:5(7Z,10Z,13Z,16Z,19Z)) (SMP0078838); Cardiolipin Biosynthesis CL(18:1(11Z)/18:1(9Z)/20:4(5Z,8Z,11Z,14Z)/22:6(4Z,7Z,10Z,13Z,16Z,19Z)) (SMP0078839); Cardiolipin Biosynthesis CL(18:1(11Z)/18:1(9Z)/22:5(4Z,7Z,10Z,13Z,16Z)/16:0) (SMP0078840); Cardiolipin Biosynthesis CL(18:1(11Z)/18:1(9Z)/22:5(4Z,7Z,10Z,13Z,16Z)/16:1(9Z)) (SMP0078841); Cardiolipin Biosynthesis CL(18:1(11Z)/18:1(9Z)/22:5(4Z,7Z,10Z,13Z,16Z)/18:0) (SMP0078842); Cardiolipin Biosynthesis CL(18:1(11Z)/18:1(9Z)/22:5(4Z,7Z,10Z,13Z,16Z)/18:1(11Z)) (SMP0078843); Cardiolipin Biosynthesis CL(18:1(11Z)/18:1(9Z)/22:5(4Z,7Z,10Z,13Z,16Z)/18:1(9Z)) (SMP0078844); Cardiolipin Biosynthesis CL(18:1(11Z)/18:1(9Z)/22:5(4Z,7Z,10Z,13Z,16Z)/18:2(9Z,12Z)) (SMP0078845); Cardiolipin Biosynthesis CL(18:1(11Z)/18:1(9Z)/22:5(4Z,7Z,10Z,13Z,16Z)/20:4(5Z,8Z,11Z,14Z)) (SMP0078846); Cardiolipin Biosynthesis CL(18:1(11Z)/18:1(9Z)/22:5(4Z,7Z,10Z,13Z,16Z)/22:5(4Z,7Z,10Z,13Z,16Z)) (SMP0078847); Cardiolipin Biosynthesis CL(18:1(11Z)/18:1(9Z)/22:5(4Z,7Z,10Z,13Z,16Z)/22:5(7Z,10Z,13Z,16Z,19Z)) (SMP0078848); Cardiolipin Biosynthesis CL(18:1(11Z)/18:1(9Z)/22:5(4Z,7Z,10Z,13Z,16Z)/22:6(4Z,7Z,10Z,13Z,16Z,19Z)) (SMP0078849); Cardiolipin Biosynthesis CL(18:1(11Z)/18:1(9Z)/22:5(7Z,10Z,13Z,16Z,19Z)/16:0) (SMP0078850); Cardiolipin Biosynthesis CL(18:1(11Z)/18:1(9Z)/22:5(7Z,10Z,13Z,16Z,19Z)/16:1(9Z)) (SMP0078851); Cardiolipin Biosynthesis CL(18:1(11Z)/18:1(9Z)/22:5(7Z,10Z,13Z,16Z,19Z)/18:0) (SMP0078852); Cardiolipin Biosynthesis CL(18:1(11Z)/18:1(9Z)/22:5(7Z,10Z,13Z,16Z,19Z)/18:1(11Z)) (SMP0078853); Cardiolipin Biosynthesis CL(18:1(11Z)/18:1(9Z)/22:5(7Z,10Z,13Z,16Z,19Z)/18:1(9Z)) (SMP0078854); Cardiolipin Biosynthesis CL(18:1(11Z)/18:1(9Z)/22:5(7Z,10Z,13Z,16Z,19Z)/18:2(9Z,12Z)) (SMP0078855); Cardiolipin Biosynthesis CL(18:1(11Z)/18:1(9Z)/22:5(7Z,10Z,13Z,16Z,19Z)/20:4(5Z,8Z,11Z,14Z)) (SMP0078856); Cardiolipin Biosynthesis CL(18:1(11Z)/18:1(9Z)/22:5(7Z,10Z,13Z,16Z,19Z)/22:5(4Z,7Z,10Z,13Z,16Z)) (SMP0078857); Cardiolipin Biosynthesis CL(18:1(11Z)/18:1(9Z)/22:5(7Z,10Z,13Z,16Z,19Z)/22:5(7Z,10Z,13Z,16Z,19Z)) (SMP0078858); Cardiolipin Biosynthesis CL(18:1(11Z)/18:1(9Z)/22:5(7Z,10Z,13Z,16Z,19Z)/22:6(4Z,7Z,10Z,13Z,16Z,19Z)) (SMP0078859); Cardiolipin Biosynthesis CL(18:1(11Z)/18:1(9Z)/22:6(4Z,7Z,10Z,13Z,16Z,19Z)/16:0) (SMP0078860); Cardiolipin Biosynthesis CL(18:1(11Z)/18:1(9Z)/22:6(4Z,7Z,10Z,13Z,16Z,19Z)/16:1(9Z)) (SMP0078861); Cardiolipin Biosynthesis CL(18:1(11Z)/18:1(9Z)/22:6(4Z,7Z,10Z,13Z,16Z,19Z)/18:0) (SMP0078862); Cardiolipin Biosynthesis CL(18:1(11Z)/18:1(9Z)/22:6(4Z,7Z,10Z,13Z,16Z,19Z)/18:1(11Z)) (SMP0078863); Cardiolipin Biosynthesis CL(18:1(11Z)/18:1(9Z)/22:6(4Z,7Z,10Z,13Z,16Z,19Z)/18:1(9Z)) (SMP0078864); Cardiolipin Biosynthesis CL(18:1(11Z)/18:1(9Z)/22:6(4Z,7Z,10Z,13Z,16Z,19Z)/18:2(9Z,12Z)) (SMP0078865); Cardiolipin Biosynthesis CL(18:1(11Z)/18:1(9Z)/22:6(4Z,7Z,10Z,13Z,16Z,19Z)/20:4(5Z,8Z,11Z,14Z)) (SMP0078866); Cardiolipin Biosynthesis CL(18:1(11Z)/18:1(9Z)/22:6(4Z,7Z,10Z,13Z,16Z,19Z)/22:5(4Z,7Z,10Z,13Z,16Z)) (SMP0078867); Cardiolipin Biosynthesis CL(18:1(11Z)/18:1(9Z)/22:6(4Z,7Z,10Z,13Z,16Z,19Z)/22:5(7Z,10Z,13Z,16Z,19Z)) (SMP0078868); Cardiolipin Biosynthesis CL(18:1(11Z)/18:1(9Z)/22:6(4Z,7Z,10Z,13Z,16Z,19Z)/22:6(4Z,7Z,10Z,13Z,16Z,19Z)) (SMP0078869); Cardiolipin Biosynthesis CL(18:1(11Z)/18:2(9Z,12Z)/18:1(11Z)/18:2(9Z,12Z)) (SMP0078870); Cardiolipin Biosynthesis CL(18:1(11Z)/18:2(9Z,12Z)/18:1(11Z)/20:4(5Z,8Z,11Z,14Z)) (SMP0078871); Cardiolipin Biosynthesis CL(18:1(11Z)/18:2(9Z,12Z)/18:1(11Z)/22:5(4Z,7Z,10Z,13Z,16Z)) (SMP0078872); Cardiolipin Biosynthesis CL(18:1(11Z)/18:2(9Z,12Z)/18:1(11Z)/22:5(7Z,10Z,13Z,16Z,19Z)) (SMP0078873); Cardiolipin Biosynthesis CL(18:1(11Z)/18:2(9Z,12Z)/18:1(11Z)/22:6(4Z,7Z,10Z,13Z,16Z,19Z)) (SMP0078874); Cardiolipin Biosynthesis CL(18:1(11Z)/18:2(9Z,12Z)/18:1(9Z)/16:0) (SMP0078875); Cardiolipin Biosynthesis CL(18:1(11Z)/18:2(9Z,12Z)/18:1(9Z)/16:1(9Z)) (SMP0078876); Cardiolipin Biosynthesis CL(18:1(11Z)/18:2(9Z,12Z)/18:1(9Z)/18:0) (SMP0078877); Cardiolipin Biosynthesis CL(18:1(11Z)/18:2(9Z,12Z)/18:1(9Z)/18:1(11Z)) (SMP0078878); Cardiolipin Biosynthesis CL(18:1(11Z)/18:2(9Z,12Z)/18:1(9Z)/18:1(9Z)) (SMP0078879); Cardiolipin Biosynthesis CL(18:1(11Z)/18:2(9Z,12Z)/18:1(9Z)/18:2(9Z,12Z)) (SMP0078880); Cardiolipin Biosynthesis CL(18:1(11Z)/18:2(9Z,12Z)/18:1(9Z)/20:4(5Z,8Z,11Z,14Z)) (SMP0078881); Cardiolipin Biosynthesis CL(18:1(11Z)/18:2(9Z,12Z)/18:1(9Z)/22:5(4Z,7Z,10Z,13Z,16Z)) (SMP0078882); Cardiolipin Biosynthesis CL(18:1(11Z)/18:2(9Z,12Z)/18:1(9Z)/22:5(7Z,10Z,13Z,16Z,19Z)) (SMP0078883); Cardiolipin Biosynthesis CL(18:1(11Z)/18:2(9Z,12Z)/18:1(9Z)/22:6(4Z,7Z,10Z,13Z,16Z,19Z)) (SMP0078884); Cardiolipin Biosynthesis CL(18:1(11Z)/18:2(9Z,12Z)/18:2(9Z,12Z)/16:0) (SMP0078885); Cardiolipin Biosynthesis CL(18:1(11Z)/18:2(9Z,12Z)/18:2(9Z,12Z)/16:1(9Z)) (SMP0078886); Cardiolipin Biosynthesis CL(18:1(11Z)/18:2(9Z,12Z)/18:2(9Z,12Z)/18:0) (SMP0078887); Cardiolipin Biosynthesis CL(18:1(11Z)/18:2(9Z,12Z)/18:2(9Z,12Z)/18:1(11Z)) (SMP0078888); Cardiolipin Biosynthesis CL(18:1(11Z)/18:2(9Z,12Z)/18:2(9Z,12Z)/18:1(9Z)) (SMP0078889); Cardiolipin Biosynthesis CL(18:1(11Z)/18:2(9Z,12Z)/18:2(9Z,12Z)/18:2(9Z,12Z)) (SMP0078890); Cardiolipin Biosynthesis CL(18:1(11Z)/18:2(9Z,12Z)/18:2(9Z,12Z)/20:4(5Z,8Z,11Z,14Z)) (SMP0078891); Cardiolipin Biosynthesis CL(18:1(11Z)/18:2(9Z,12Z)/18:2(9Z,12Z)/22:5(4Z,7Z,10Z,13Z,16Z)) (SMP0078892); Cardiolipin Biosynthesis CL(18:1(11Z)/18:2(9Z,12Z)/18:2(9Z,12Z)/22:5(7Z,10Z,13Z,16Z,19Z)) (SMP0078893); Cardiolipin Biosynthesis CL(18:1(11Z)/18:2(9Z,12Z)/18:2(9Z,12Z)/22:6(4Z,7Z,10Z,13Z,16Z,19Z)) (SMP0078894); Cardiolipin Biosynthesis CL(18:1(11Z)/18:2(9Z,12Z)/20:4(5Z,8Z,11Z,14Z)/18:1(11Z)) (SMP0078895); Cardiolipin Biosynthesis CL(18:1(11Z)/18:2(9Z,12Z)/20:4(5Z,8Z,11Z,14Z)/18:1(9Z)) (SMP0078896); Cardiolipin Biosynthesis CL(18:1(11Z)/18:2(9Z,12Z)/20:4(5Z,8Z,11Z,14Z)/18:2(9Z,12Z)) (SMP0078897); Cardiolipin Biosynthesis CL(18:1(11Z)/18:2(9Z,12Z)/20:4(5Z,8Z,11Z,14Z)/20:4(5Z,8Z,11Z,14Z)) (SMP0078898); Cardiolipin Biosynthesis CL(18:1(11Z)/18:2(9Z,12Z)/22:5(4Z,7Z,10Z,13Z,16Z)/18:1(11Z)) (SMP0078899); Cardiolipin Biosynthesis CL(18:1(11Z)/18:2(9Z,12Z)/22:5(4Z,7Z,10Z,13Z,16Z)/18:1(9Z)) (SMP0078900); Cardiolipin Biosynthesis CL(18:1(11Z)/18:2(9Z,12Z)/22:5(4Z,7Z,10Z,13Z,16Z)/18:2(9Z,12Z)) (SMP0078901); Cardiolipin Biosynthesis CL(18:1(11Z)/18:2(9Z,12Z)/22:5(4Z,7Z,10Z,13Z,16Z)/22:5(4Z,7Z,10Z,13Z,16Z)) (SMP0078902); Cardiolipin Biosynthesis CL(18:1(11Z)/18:2(9Z,12Z)/22:5(4Z,7Z,10Z,13Z,16Z)/22:5(7Z,10Z,13Z,16Z,19Z)) (SMP0078903); Cardiolipin Biosynthesis CL(18:1(11Z)/18:2(9Z,12Z)/22:5(7Z,10Z,13Z,16Z,19Z)/18:1(11Z)) (SMP0078904); Cardiolipin Biosynthesis CL(18:1(11Z)/18:2(9Z,12Z)/22:5(7Z,10Z,13Z,16Z,19Z)/18:1(9Z)) (SMP0078905); Cardiolipin Biosynthesis CL(18:1(11Z)/18:2(9Z,12Z)/22:5(7Z,10Z,13Z,16Z,19Z)/18:2(9Z,12Z)) (SMP0078906); Cardiolipin Biosynthesis CL(18:1(11Z)/18:2(9Z,12Z)/22:5(7Z,10Z,13Z,16Z,19Z)/22:5(4Z,7Z,10Z,13Z,16Z)) (SMP0078907); Cardiolipin Biosynthesis CL(18:1(11Z)/18:2(9Z,12Z)/22:5(7Z,10Z,13Z,16Z,19Z)/22:5(7Z,10Z,13Z,16Z,19Z)) (SMP0078908); Cardiolipin Biosynthesis CL(18:1(11Z)/18:2(9Z,12Z)/22:6(4Z,7Z,10Z,13Z,16Z,19Z)/18:1(11Z)) (SMP0078909); Cardiolipin Biosynthesis CL(18:1(11Z)/18:2(9Z,12Z)/22:6(4Z,7Z,10Z,13Z,16Z,19Z)/18:1(9Z)) (SMP0078910); Cardiolipin Biosynthesis CL(18:1(11Z)/18:2(9Z,12Z)/22:6(4Z,7Z,10Z,13Z,16Z,19Z)/18:2(9Z,12Z)) (SMP0078911); Cardiolipin Biosynthesis CL(18:1(11Z)/18:2(9Z,12Z)/22:6(4Z,7Z,10Z,13Z,16Z,19Z)/22:6(4Z,7Z,10Z,13Z,16Z,19Z)) (SMP0078912); Cardiolipin Biosynthesis CL(18:1(11Z)/20:4(5Z,8Z,11Z,14Z)/18:1(11Z)/20:4(5Z,8Z,11Z,14Z)) (SMP0078913); Cardiolipin Biosynthesis CL(18:1(11Z)/20:4(5Z,8Z,11Z,14Z)/18:1(11Z)/22:5(4Z,7Z,10Z,13Z,16Z)) (SMP0078914); Cardiolipin Biosynthesis CL(18:1(11Z)/20:4(5Z,8Z,11Z,14Z)/18:1(11Z)/22:5(7Z,10Z,13Z,16Z,19Z)) (SMP0078915); Cardiolipin Biosynthesis CL(18:1(11Z)/20:4(5Z,8Z,11Z,14Z)/18:1(11Z)/22:6(4Z,7Z,10Z,13Z,16Z,19Z)) (SMP0078916); Cardiolipin Biosynthesis CL(18:1(11Z)/20:4(5Z,8Z,11Z,14Z)/18:1(9Z)/16:0) (SMP0078917); Cardiolipin Biosynthesis CL(18:1(11Z)/20:4(5Z,8Z,11Z,14Z)/18:1(9Z)/16:1(9Z)) (SMP0078918); Cardiolipin Biosynthesis CL(18:1(11Z)/20:4(5Z,8Z,11Z,14Z)/18:1(9Z)/18:0) (SMP0078919); Cardiolipin Biosynthesis CL(18:1(11Z)/20:4(5Z,8Z,11Z,14Z)/18:1(9Z)/18:1(11Z)) (SMP0078920); Cardiolipin Biosynthesis CL(18:1(11Z)/20:4(5Z,8Z,11Z,14Z)/18:1(9Z)/18:1(9Z)) (SMP0078921); Cardiolipin Biosynthesis CL(18:1(11Z)/20:4(5Z,8Z,11Z,14Z)/18:1(9Z)/18:2(9Z,12Z)) (SMP0078922); Cardiolipin Biosynthesis CL(18:1(11Z)/20:4(5Z,8Z,11Z,14Z)/18:1(9Z)/20:4(5Z,8Z,11Z,14Z)) (SMP0078923); Cardiolipin Biosynthesis CL(18:1(11Z)/20:4(5Z,8Z,11Z,14Z)/18:1(9Z)/22:5(4Z,7Z,10Z,13Z,16Z)) (SMP0078924); Cardiolipin Biosynthesis CL(18:1(11Z)/20:4(5Z,8Z,11Z,14Z)/18:1(9Z)/22:5(7Z,10Z,13Z,16Z,19Z)) (SMP0078925); Cardiolipin Biosynthesis CL(18:1(11Z)/20:4(5Z,8Z,11Z,14Z)/18:1(9Z)/22:6(4Z,7Z,10Z,13Z,16Z,19Z)) (SMP0078926); Cardiolipin Biosynthesis CL(18:1(11Z)/20:4(5Z,8Z,11Z,14Z)/18:2(9Z,12Z)/18:1(11Z)) (SMP0078927); Cardiolipin Biosynthesis CL(18:1(11Z)/20:4(5Z,8Z,11Z,14Z)/18:2(9Z,12Z)/18:1(9Z)) (SMP0078928); Cardiolipin Biosynthesis CL(18:1(11Z)/20:4(5Z,8Z,11Z,14Z)/18:2(9Z,12Z)/18:2(9Z,12Z)) (SMP0078929); Cardiolipin Biosynthesis CL(18:1(11Z)/20:4(5Z,8Z,11Z,14Z)/18:2(9Z,12Z)/20:4(5Z,8Z,11Z,14Z)) (SMP0078930); Cardiolipin Biosynthesis CL(18:1(11Z)/20:4(5Z,8Z,11Z,14Z)/20:4(5Z,8Z,11Z,14Z)/16:0) (SMP0078931); Cardiolipin Biosynthesis CL(18:1(11Z)/20:4(5Z,8Z,11Z,14Z)/20:4(5Z,8Z,11Z,14Z)/16:1(9Z)) (SMP0078932); Cardiolipin Biosynthesis CL(18:1(11Z)/20:4(5Z,8Z,11Z,14Z)/20:4(5Z,8Z,11Z,14Z)/18:0) (SMP0078933); Cardiolipin Biosynthesis CL(18:1(11Z)/20:4(5Z,8Z,11Z,14Z)/20:4(5Z,8Z,11Z,14Z)/18:1(11Z)) (SMP0078934); Cardiolipin Biosynthesis CL(18:1(11Z)/20:4(5Z,8Z,11Z,14Z)/20:4(5Z,8Z,11Z,14Z)/18:1(9Z)) (SMP0078935); Cardiolipin Biosynthesis CL(18:1(11Z)/20:4(5Z,8Z,11Z,14Z)/20:4(5Z,8Z,11Z,14Z)/18:2(9Z,12Z)) (SMP0078936); Cardiolipin Biosynthesis CL(18:1(11Z)/20:4(5Z,8Z,11Z,14Z)/20:4(5Z,8Z,11Z,14Z)/20:4(5Z,8Z,11Z,14Z)) (SMP0078937); Cardiolipin Biosynthesis CL(18:1(11Z)/20:4(5Z,8Z,11Z,14Z)/20:4(5Z,8Z,11Z,14Z)/22:5(4Z,7Z,10Z,13Z,16Z)) (SMP0078938); Cardiolipin Biosynthesis CL(18:1(11Z)/20:4(5Z,8Z,11Z,14Z)/20:4(5Z,8Z,11Z,14Z)/22:5(7Z,10Z,13Z,16Z,19Z)) (SMP0078939); Cardiolipin Biosynthesis CL(18:1(11Z)/20:4(5Z,8Z,11Z,14Z)/20:4(5Z,8Z,11Z,14Z)/22:6(4Z,7Z,10Z,13Z,16Z,19Z)) (SMP0078940); Cardiolipin Biosynthesis CL(18:1(11Z)/20:4(5Z,8Z,11Z,14Z)/22:5(4Z,7Z,10Z,13Z,16Z)/18:1(11Z)) (SMP0078941); Cardiolipin Biosynthesis CL(18:1(11Z)/20:4(5Z,8Z,11Z,14Z)/22:5(4Z,7Z,10Z,13Z,16Z)/18:1(9Z)) (SMP0078942); Cardiolipin Biosynthesis CL(18:1(11Z)/20:4(5Z,8Z,11Z,14Z)/22:5(4Z,7Z,10Z,13Z,16Z)/20:4(5Z,8Z,11Z,14Z)) (SMP0078943); Cardiolipin Biosynthesis CL(18:1(11Z)/20:4(5Z,8Z,11Z,14Z)/22:5(4Z,7Z,10Z,13Z,16Z)/22:5(4Z,7Z,10Z,13Z,16Z)) (SMP0078944); Cardiolipin Biosynthesis CL(18:1(11Z)/20:4(5Z,8Z,11Z,14Z)/22:5(4Z,7Z,10Z,13Z,16Z)/22:5(7Z,10Z,13Z,16Z,19Z)) (SMP0078945); Cardiolipin Biosynthesis CL(18:1(11Z)/20:4(5Z,8Z,11Z,14Z)/22:5(7Z,10Z,13Z,16Z,19Z)/18:1(11Z)) (SMP0078946); Cardiolipin Biosynthesis CL(18:1(11Z)/20:4(5Z,8Z,11Z,14Z)/22:5(7Z,10Z,13Z,16Z,19Z)/18:1(9Z)) (SMP0078947); Cardiolipin Biosynthesis CL(18:1(11Z)/20:4(5Z,8Z,11Z,14Z)/22:5(7Z,10Z,13Z,16Z,19Z)/20:4(5Z,8Z,11Z,14Z)) (SMP0078948); Cardiolipin Biosynthesis CL(18:1(11Z)/20:4(5Z,8Z,11Z,14Z)/22:5(7Z,10Z,13Z,16Z,19Z)/22:5(4Z,7Z,10Z,13Z,16Z)) (SMP0078949); Cardiolipin Biosynthesis CL(18:1(11Z)/20:4(5Z,8Z,11Z,14Z)/22:5(7Z,10Z,13Z,16Z,19Z)/22:5(7Z,10Z,13Z,16Z,19Z)) (SMP0078950); Cardiolipin Biosynthesis CL(18:1(11Z)/20:4(5Z,8Z,11Z,14Z)/22:6(4Z,7Z,10Z,13Z,16Z,19Z)/18:1(11Z)) (SMP0078951); Cardiolipin Biosynthesis CL(18:1(11Z)/20:4(5Z,8Z,11Z,14Z)/22:6(4Z,7Z,10Z,13Z,16Z,19Z)/18:1(9Z)) (SMP0078952); Cardiolipin Biosynthesis CL(18:1(11Z)/20:4(5Z,8Z,11Z,14Z)/22:6(4Z,7Z,10Z,13Z,16Z,19Z)/20:4(5Z,8Z,11Z,14Z)) (SMP0078953); Cardiolipin Biosynthesis CL(18:1(11Z)/20:4(5Z,8Z,11Z,14Z)/22:6(4Z,7Z,10Z,13Z,16Z,19Z)/22:6(4Z,7Z,10Z,13Z,16Z,19Z)) (SMP0078954); Cardiolipin Biosynthesis CL(18:1(11Z)/22:5(4Z,7Z,10Z,13Z,16Z)/18:1(11Z)/22:5(4Z,7Z,10Z,13Z,16Z)) (SMP0078955); Cardiolipin Biosynthesis CL(18:1(11Z)/22:5(4Z,7Z,10Z,13Z,16Z)/18:1(11Z)/22:5(7Z,10Z,13Z,16Z,19Z)) (SMP0078956); Cardiolipin Biosynthesis CL(18:1(11Z)/22:5(4Z,7Z,10Z,13Z,16Z)/18:1(11Z)/22:6(4Z,7Z,10Z,13Z,16Z,19Z)) (SMP0078957); Cardiolipin Biosynthesis CL(18:1(11Z)/22:5(4Z,7Z,10Z,13Z,16Z)/18:1(9Z)/16:0) (SMP0078958); Cardiolipin Biosynthesis CL(18:1(11Z)/22:5(4Z,7Z,10Z,13Z,16Z)/18:1(9Z)/16:1(9Z)) (SMP0078959); Cardiolipin Biosynthesis CL(18:1(11Z)/22:5(4Z,7Z,10Z,13Z,16Z)/18:1(9Z)/18:0) (SMP0078960); Cardiolipin Biosynthesis CL(18:1(11Z)/22:5(4Z,7Z,10Z,13Z,16Z)/18:1(9Z)/18:1(11Z)) (SMP0078961); Cardiolipin Biosynthesis CL(18:1(11Z)/22:5(4Z,7Z,10Z,13Z,16Z)/18:1(9Z)/18:1(9Z)) (SMP0078962); Cardiolipin Biosynthesis CL(18:1(11Z)/22:5(4Z,7Z,10Z,13Z,16Z)/18:1(9Z)/18:2(9Z,12Z)) (SMP0078963); Cardiolipin Biosynthesis CL(18:1(11Z)/22:5(4Z,7Z,10Z,13Z,16Z)/18:1(9Z)/20:4(5Z,8Z,11Z,14Z)) (SMP0078964); Cardiolipin Biosynthesis CL(18:1(11Z)/22:5(4Z,7Z,10Z,13Z,16Z)/18:1(9Z)/22:5(4Z,7Z,10Z,13Z,16Z)) (SMP0078965); Cardiolipin Biosynthesis CL(18:1(11Z)/22:5(4Z,7Z,10Z,13Z,16Z)/18:1(9Z)/22:5(7Z,10Z,13Z,16Z,19Z)) (SMP0078966); Cardiolipin Biosynthesis CL(18:1(11Z)/22:5(4Z,7Z,10Z,13Z,16Z)/18:1(9Z)/22:6(4Z,7Z,10Z,13Z,16Z,19Z)) (SMP0078967); Cardiolipin Biosynthesis CL(18:1(11Z)/22:5(4Z,7Z,10Z,13Z,16Z)/18:2(9Z,12Z)/18:1(11Z)) (SMP0078968); Cardiolipin Biosynthesis CL(18:1(11Z)/22:5(4Z,7Z,10Z,13Z,16Z)/18:2(9Z,12Z)/18:1(9Z)) (SMP0078969); Cardiolipin Biosynthesis CL(18:1(11Z)/22:5(4Z,7Z,10Z,13Z,16Z)/18:2(9Z,12Z)/18:2(9Z,12Z)) (SMP0078970); Cardiolipin Biosynthesis CL(18:1(11Z)/22:5(4Z,7Z,10Z,13Z,16Z)/18:2(9Z,12Z)/22:5(4Z,7Z,10Z,13Z,16Z)) (SMP0078971); Cardiolipin Biosynthesis CL(18:1(11Z)/22:5(4Z,7Z,10Z,13Z,16Z)/18:2(9Z,12Z)/22:5(7Z,10Z,13Z,16Z,19Z)) (SMP0078972); Cardiolipin Biosynthesis CL(18:1(11Z)/22:5(4Z,7Z,10Z,13Z,16Z)/20:4(5Z,8Z,11Z,14Z)/18:1(11Z)) (SMP0078973); Cardiolipin Biosynthesis CL(18:1(11Z)/22:5(4Z,7Z,10Z,13Z,16Z)/20:4(5Z,8Z,11Z,14Z)/18:1(9Z)) (SMP0078974); Cardiolipin Biosynthesis CL(18:1(11Z)/22:5(4Z,7Z,10Z,13Z,16Z)/20:4(5Z,8Z,11Z,14Z)/20:4(5Z,8Z,11Z,14Z)) (SMP0078975); Cardiolipin Biosynthesis CL(18:1(11Z)/22:5(4Z,7Z,10Z,13Z,16Z)/20:4(5Z,8Z,11Z,14Z)/22:5(4Z,7Z,10Z,13Z,16Z)) (SMP0078976); Cardiolipin Biosynthesis CL(18:1(11Z)/22:5(4Z,7Z,10Z,13Z,16Z)/20:4(5Z,8Z,11Z,14Z)/22:5(7Z,10Z,13Z,16Z,19Z)) (SMP0078977); Cardiolipin Biosynthesis CL(18:1(11Z)/22:5(4Z,7Z,10Z,13Z,16Z)/22:5(4Z,7Z,10Z,13Z,16Z)/16:0) (SMP0078978); Cardiolipin Biosynthesis CL(18:1(11Z)/22:5(4Z,7Z,10Z,13Z,16Z)/22:5(4Z,7Z,10Z,13Z,16Z)/16:1(9Z)) (SMP0078979); Cardiolipin Biosynthesis CL(18:1(11Z)/22:5(4Z,7Z,10Z,13Z,16Z)/22:5(4Z,7Z,10Z,13Z,16Z)/18:0) (SMP0078980); Cardiolipin Biosynthesis CL(18:1(11Z)/22:5(4Z,7Z,10Z,13Z,16Z)/22:5(4Z,7Z,10Z,13Z,16Z)/18:1(11Z)) (SMP0078981); Cardiolipin Biosynthesis CL(18:1(11Z)/22:5(4Z,7Z,10Z,13Z,16Z)/22:5(4Z,7Z,10Z,13Z,16Z)/18:1(9Z)) (SMP0078982); Cardiolipin Biosynthesis CL(18:1(11Z)/22:5(4Z,7Z,10Z,13Z,16Z)/22:5(4Z,7Z,10Z,13Z,16Z)/18:2(9Z,12Z)) (SMP0078983); Cardiolipin Biosynthesis CL(18:1(11Z)/22:5(4Z,7Z,10Z,13Z,16Z)/22:5(4Z,7Z,10Z,13Z,16Z)/20:4(5Z,8Z,11Z,14Z)) (SMP0078984); Cardiolipin Biosynthesis CL(18:1(11Z)/22:5(4Z,7Z,10Z,13Z,16Z)/22:5(4Z,7Z,10Z,13Z,16Z)/22:5(4Z,7Z,10Z,13Z,16Z)) (SMP0078985); Cardiolipin Biosynthesis CL(18:1(11Z)/22:5(4Z,7Z,10Z,13Z,16Z)/22:5(4Z,7Z,10Z,13Z,16Z)/22:5(7Z,10Z,13Z,16Z,19Z)) (SMP0078986); Cardiolipin Biosynthesis CL(18:1(11Z)/22:5(4Z,7Z,10Z,13Z,16Z)/22:5(4Z,7Z,10Z,13Z,16Z)/22:6(4Z,7Z,10Z,13Z,16Z,19Z)) (SMP0078987); Cardiolipin Biosynthesis CL(18:1(11Z)/22:5(4Z,7Z,10Z,13Z,16Z)/22:5(7Z,10Z,13Z,16Z,19Z)/16:0) (SMP0078988); Cardiolipin Biosynthesis CL(18:1(11Z)/22:5(4Z,7Z,10Z,13Z,16Z)/22:5(7Z,10Z,13Z,16Z,19Z)/16:1(9Z)) (SMP0078989); Cardiolipin Biosynthesis CL(18:1(11Z)/22:5(4Z,7Z,10Z,13Z,16Z)/22:5(7Z,10Z,13Z,16Z,19Z)/18:0) (SMP0078990); Cardiolipin Biosynthesis CL(18:1(11Z)/22:5(4Z,7Z,10Z,13Z,16Z)/22:5(7Z,10Z,13Z,16Z,19Z)/18:1(11Z)) (SMP0078991); Cardiolipin Biosynthesis CL(18:1(11Z)/22:5(4Z,7Z,10Z,13Z,16Z)/22:5(7Z,10Z,13Z,16Z,19Z)/18:1(9Z)) (SMP0078992); Cardiolipin Biosynthesis CL(18:1(11Z)/22:5(4Z,7Z,10Z,13Z,16Z)/22:5(7Z,10Z,13Z,16Z,19Z)/18:2(9Z,12Z)) (SMP0078993); Cardiolipin Biosynthesis CL(18:1(11Z)/22:5(4Z,7Z,10Z,13Z,16Z)/22:5(7Z,10Z,13Z,16Z,19Z)/20:4(5Z,8Z,11Z,14Z)) (SMP0078994); Cardiolipin Biosynthesis CL(18:1(11Z)/22:5(4Z,7Z,10Z,13Z,16Z)/22:5(7Z,10Z,13Z,16Z,19Z)/22:5(4Z,7Z,10Z,13Z,16Z)) (SMP0078995); Cardiolipin Biosynthesis CL(18:1(11Z)/22:5(4Z,7Z,10Z,13Z,16Z)/22:5(7Z,10Z,13Z,16Z,19Z)/22:5(7Z,10Z,13Z,16Z,19Z)) (SMP0078996); Cardiolipin Biosynthesis CL(18:1(11Z)/22:5(4Z,7Z,10Z,13Z,16Z)/22:5(7Z,10Z,13Z,16Z,19Z)/22:6(4Z,7Z,10Z,13Z,16Z,19Z)) (SMP0078997); Cardiolipin Biosynthesis CL(18:1(11Z)/22:5(4Z,7Z,10Z,13Z,16Z)/22:6(4Z,7Z,10Z,13Z,16Z,19Z)/18:1(11Z)) (SMP0078998); Cardiolipin Biosynthesis CL(18:1(11Z)/22:5(4Z,7Z,10Z,13Z,16Z)/22:6(4Z,7Z,10Z,13Z,16Z,19Z)/18:1(9Z)) (SMP0078999); Cardiolipin Biosynthesis CL(18:1(11Z)/22:5(4Z,7Z,10Z,13Z,16Z)/22:6(4Z,7Z,10Z,13Z,16Z,19Z)/22:5(4Z,7Z,10Z,13Z,16Z)) (SMP0079000); Cardiolipin Biosynthesis CL(18:1(11Z)/22:5(4Z,7Z,10Z,13Z,16Z)/22:6(4Z,7Z,10Z,13Z,16Z,19Z)/22:5(7Z,10Z,13Z,16Z,19Z)) (SMP0079001); Cardiolipin Biosynthesis CL(18:1(11Z)/22:5(4Z,7Z,10Z,13Z,16Z)/22:6(4Z,7Z,10Z,13Z,16Z,19Z)/22:6(4Z,7Z,10Z,13Z,16Z,19Z)) (SMP0079002); Cardiolipin Biosynthesis CL(18:1(11Z)/22:5(7Z,10Z,13Z,16Z,19Z)/18:1(11Z)/22:5(7Z,10Z,13Z,16Z,19Z)) (SMP0079003); Cardiolipin Biosynthesis CL(18:1(11Z)/22:5(7Z,10Z,13Z,16Z,19Z)/18:1(11Z)/22:6(4Z,7Z,10Z,13Z,16Z,19Z)) (SMP0079004); Cardiolipin Biosynthesis CL(18:1(11Z)/22:5(7Z,10Z,13Z,16Z,19Z)/18:1(9Z)/16:0) (SMP0079005); Cardiolipin Biosynthesis CL(18:1(11Z)/22:5(7Z,10Z,13Z,16Z,19Z)/18:1(9Z)/16:1(9Z)) (SMP0079006); Cardiolipin Biosynthesis CL(18:1(11Z)/22:5(7Z,10Z,13Z,16Z,19Z)/18:1(9Z)/18:0) (SMP0079007); Cardiolipin Biosynthesis CL(18:1(11Z)/22:5(7Z,10Z,13Z,16Z,19Z)/18:1(9Z)/18:1(11Z)) (SMP0079008); Cardiolipin Biosynthesis CL(18:1(11Z)/22:5(7Z,10Z,13Z,16Z,19Z)/18:1(9Z)/18:1(9Z)) (SMP0079009); Cardiolipin Biosynthesis CL(18:1(11Z)/22:5(7Z,10Z,13Z,16Z,19Z)/18:1(9Z)/18:2(9Z,12Z)) (SMP0079010); Cardiolipin Biosynthesis CL(18:1(11Z)/22:5(7Z,10Z,13Z,16Z,19Z)/18:1(9Z)/20:4(5Z,8Z,11Z,14Z)) (SMP0079011); Cardiolipin Biosynthesis CL(18:1(11Z)/22:5(7Z,10Z,13Z,16Z,19Z)/18:1(9Z)/22:5(4Z,7Z,10Z,13Z,16Z)) (SMP0079012); Cardiolipin Biosynthesis CL(18:1(11Z)/22:5(7Z,10Z,13Z,16Z,19Z)/18:1(9Z)/22:5(7Z,10Z,13Z,16Z,19Z)) (SMP0079013); Cardiolipin Biosynthesis CL(18:1(11Z)/22:5(7Z,10Z,13Z,16Z,19Z)/18:1(9Z)/22:6(4Z,7Z,10Z,13Z,16Z,19Z)) (SMP0079014); Cardiolipin Biosynthesis CL(18:1(11Z)/22:5(7Z,10Z,13Z,16Z,19Z)/18:2(9Z,12Z)/18:1(11Z)) (SMP0079015); Cardiolipin Biosynthesis CL(18:1(11Z)/22:5(7Z,10Z,13Z,16Z,19Z)/18:2(9Z,12Z)/18:1(9Z)) (SMP0079016); Cardiolipin Biosynthesis CL(18:1(11Z)/22:5(7Z,10Z,13Z,16Z,19Z)/18:2(9Z,12Z)/18:2(9Z,12Z)) (SMP0079017); Cardiolipin Biosynthesis CL(18:1(11Z)/22:5(7Z,10Z,13Z,16Z,19Z)/18:2(9Z,12Z)/22:5(4Z,7Z,10Z,13Z,16Z)) (SMP0079018); Cardiolipin Biosynthesis CL(18:1(11Z)/22:5(7Z,10Z,13Z,16Z,19Z)/18:2(9Z,12Z)/22:5(7Z,10Z,13Z,16Z,19Z)) (SMP0079019); Cardiolipin Biosynthesis CL(18:1(11Z)/22:5(7Z,10Z,13Z,16Z,19Z)/20:4(5Z,8Z,11Z,14Z)/18:1(11Z)) (SMP0079020); Cardiolipin Biosynthesis CL(18:1(11Z)/22:5(7Z,10Z,13Z,16Z,19Z)/20:4(5Z,8Z,11Z,14Z)/18:1(9Z)) (SMP0079021); Cardiolipin Biosynthesis CL(18:1(11Z)/22:5(7Z,10Z,13Z,16Z,19Z)/20:4(5Z,8Z,11Z,14Z)/20:4(5Z,8Z,11Z,14Z)) (SMP0079022); Cardiolipin Biosynthesis CL(18:1(11Z)/22:5(7Z,10Z,13Z,16Z,19Z)/20:4(5Z,8Z,11Z,14Z)/22:5(4Z,7Z,10Z,13Z,16Z)) (SMP0079023); Cardiolipin Biosynthesis CL(18:1(11Z)/22:5(7Z,10Z,13Z,16Z,19Z)/20:4(5Z,8Z,11Z,14Z)/22:5(7Z,10Z,13Z,16Z,19Z)) (SMP0079024); Cardiolipin Biosynthesis CL(18:1(11Z)/22:5(7Z,10Z,13Z,16Z,19Z)/22:5(4Z,7Z,10Z,13Z,16Z)/16:0) (SMP0079025); Cardiolipin Biosynthesis CL(18:1(11Z)/22:5(7Z,10Z,13Z,16Z,19Z)/22:5(4Z,7Z,10Z,13Z,16Z)/16:1(9Z)) (SMP0079026); Cardiolipin Biosynthesis CL(18:1(11Z)/22:5(7Z,10Z,13Z,16Z,19Z)/22:5(4Z,7Z,10Z,13Z,16Z)/18:0) (SMP0079027); Cardiolipin Biosynthesis CL(18:1(11Z)/22:5(7Z,10Z,13Z,16Z,19Z)/22:5(4Z,7Z,10Z,13Z,16Z)/18:1(11Z)) (SMP0079028); Cardiolipin Biosynthesis CL(18:1(11Z)/22:5(7Z,10Z,13Z,16Z,19Z)/22:5(4Z,7Z,10Z,13Z,16Z)/18:1(9Z)) (SMP0079029); Cardiolipin Biosynthesis CL(18:1(11Z)/22:5(7Z,10Z,13Z,16Z,19Z)/22:5(4Z,7Z,10Z,13Z,16Z)/18:2(9Z,12Z)) (SMP0079030); Cardiolipin Biosynthesis CL(18:1(11Z)/22:5(7Z,10Z,13Z,16Z,19Z)/22:5(4Z,7Z,10Z,13Z,16Z)/20:4(5Z,8Z,11Z,14Z)) (SMP0079031)